# dTDP-4-dehydrorhamnose reductase
KEGG ortholog K00067
Symbol: rfbD, rmlD
EC: 1.1.1.133

## Reactions catalysed
  dTDP-L-rhamnose + NADP+ <=> dTDP-4-dehydro-beta-L-rhamnose + NADPH + H+ (R02777)

## Pathways
  Streptomycin biosynthesis (map00521)
  Polyketide sugar unit biosynthesis (map00523)
  O-Antigen nucleotide sugar biosynthesis (map00541)
  Metabolic pathways (map01100)
  Biosynthesis of secondary metabolites (map01110)
  Biosynthesis of nucleotide sugars (map01250)

## Modules
  dTDP-L-Rha biosynthesis, Glc-1P => dTDP-L-Rha (M00793)

## Functional classification
  Enzymes > 1. Oxidoreductases > 1.1  Acting on the CH-OH group of donors > 1.1.1  With NAD+ or NADP+ as acceptor > 1.1.1.133  dTDP-4-dehydrorhamnose reductase

## Genes in model organisms
  Escherichia coli K-12 MG1655: rfbD
  Bacillus subtilis subsp. subtilis 168: spsK
  Mycobacterium tuberculosis H37Rv: rmlD
  Pseudomonas aeruginosa PAO1: PA4069, rmlD
  Synechocystis sp. PCC 6803: rfbD

## Cross-references
  COG: COG1091
  GO: 0008831

## References
  Graninger M et al. Characterization of dTDP-4-dehydrorhamnose 3,5-epimerase and dTDP-4-dehydrorhamnose reductase, required for dTDP-L-rhamnose biosynthesis in Salmonella enterica serovar Typhimurium LT2. J Biol Chem 274:25069-77 (1999) doi:10.1074/jbc.274.35.25069
